Reaction: 6-O-galloyl-beta-D-glucose (MNXM102118) + 1,2,6-tris-O-galloyl-beta-D-glucose (MNXM723194) = 2 1,6-bis-O-galloyl-beta-D-glucose (MNXM3418)
Mass and charge balanced.

The same reaction in each source database:
- MetaCyc: 2 1-O,6-O-digalloyl-beta-D-glucose => 1,2,6-trikis-O-galloyl-beta-D-glucose + 6-O-galloylglucose
- ModelSEED: 2 1-O,6-O-Digalloyl-beta-D-glucose = 1-O,2-O,6-O-Trigalloyl-beta-D-glucose + 6-O-galloylglucose

Names: RXN-8718.c
EC numbers: 2.3.1; 2.3.1.-
Source identifiers: MetaCyc RXN-8718, ModelSEED rxn25103
MetaNetX MNXR144089
